2-Chlorophenol (cpd09918) in ModelSEED biochemistry

formula C6H5ClO, charge 0, mass 128.0; SMILES Oc1ccccc1Cl; InChIKey ISPYQTSUDJAMAB-UHFFFAOYSA-N

Synonyms: 2-Chloro-1-hydroxybenzene

KEGG C14219; MetaCyc CPD-10866

Formed in:
- 2,6-Dichlorophenol + Donor-H2 <=> Cl- + 2-Chlorophenol + Acceptor (rxn20865, EC 1.97.1.-)
Consumed in:
- 2-Chlorophenol + Donor-H2 <=> H+ + Cl- + Phenol + Acceptor (rxn20864, EC 1.97.1.-)
- NADPH + O2 + H+ + 2-Chlorophenol => H2O + NADP + 3-Chlorocatechol (rxn20873, EC 1.14.13.-)